IscR regulon
Cellvibrio japonicus Ueda107, RegPrecise 3

Biological process: Iron-sulfur cluster biogenesis
Effector: Iron-sulfur cluster redox state
Regulator family: Rrf2
Regulator locus tag: CJA_1465
Regulog: IscR - Oceanospirillales/Alteromonadales
Regulator type: Transcription factor
Regulation mode: activator (repressor)
Size: 11 genes in 4 operons
Method: comparative genomics reconstruction; positions are relative to the first gene's start codon

Regulated operons:
Operon ydhD
  Site: ATACTTGACTGCATTACTTGGTTTT at -74 (score 6)
  ydhD (CJA_2843): Probable monothiol glutaredoxin ydhD
Operon erpA
  Site: ATAGTTGACTGTTTTGCTGGGGTAA at -76 (score 6)
  erpA (CJA_0888): ErpA, essential respiratory protein A / probable iron binding protein from the HesB_IscA_SufA family
Operon nfuA
  Site: ATACCCGAGTATTTTAATCAGGTAT at -66 (score 5.6)
  nfuA (CJA_2541): NfuA Fe-S protein maturation
Operon iscR-iscS-sufB-sufC-sufD-sufS-sufA-sufT
  Site: ATAGTTGAGTAAAATACTCGGGTTT at -131 (score 6.1)
  iscR (CJA_1465): Iron-sulfur cluster regulator IscR
  iscS (CJA_1466): Cysteine desulfurase (EC 2.8.1.7), IscS subfamily
  sufB (CJA_1467): Iron-sulfur cluster assembly protein SufB
  sufC (CJA_1468): Iron-sulfur cluster assembly ATPase protein SufC
  sufD (CJA_1469): Iron-sulfur cluster assembly protein SufD
  sufS (CJA_1470): Cysteine desulfurase (EC 2.8.1.7), SufS subfamily
  sufA (CJA_1471): Iron binding protein SufA for iron-sulfur cluster assembly
  sufT (CJA_1472): Iron sulfur cluster assembly protein SufT
